Organism: Homo sapiens
Source: UniProt location, location

Members (104):
ABI1, ABI2, ABITRAM, ANGPTL3, ANKRD28, APBB1IP, APC, ARAP3, ARHGAP31, ARHGEF6, ARHGEF7, ARPIN, AVIL, CAPG, CAPRIN1, CARMIL1, CARMIL2, CASP8, CCDC88A, CD177, CDC42BPA, CDC42BPB, CDK5, CFL1, CIB1, CORO1C, CTTN, CTTNBP2NL, CYFIP1, DBNL, DDX3X, DGKZ, ENAH, EVL, FAM89B, FGD1, GIT1, IGF2BP1, ILK, INPPL1, ITGB1, ITGB1BP1, ITSN1, KITLG, KLHL2, KPTN, LIMA1, LIMK1, MCC, MEFV
MYH10, MYLK, MYO10, NEDD9, NHS, NME2, NRBP1, PABPC1, PAK1, PALLD, PARVB, PDLIM4, PEAR1, PHACTR4, PIP5K1A, PKN2, PLCE1, PLCG1, PLEKHG5, PLEKHH2, PODXL, PPP1R9B, PSTPIP1, PTK2B, PTPN13, RAB13, RAB3IP, RAC1, RAC3, RAPH1, RHOA, ROCK1, RUFY3, SCRIB, SCYL3, SH3RF1, SHTN1, SNX1, SNX2, SORBS2, SPATA13, SPEF1, SRGAP2, SSH1, STMN2, SWAP70, TESC, TESK1, TIAM2, TUBB3
UNC5C, VIL1, WASF2, WASH3P

Category: Lamellipodium